MNXR197082: RXN-7486.c

Reaction: bellidin (MNXM13834) + NADP(+) (MNXM5) + H2O (WATER) = H(+) (MNXM1) + O2 (MNXM735438) + NADPH (MNXM738702) + 1,3,5-trihydroxyxanthone (MNXM7964)
Mass and charge balanced.
Compounds:
- bellidin (MNXM13834; chebi:65480), C13H8O6, charge 0, SMILES O=C1C2=C(C=C(O)C=C2O)OC2=C1C(O)=CC=C2O
- NADP(+) (MNXM5; chebi:58349), C21H25N7O17P3, charge -3, SMILES NC(=O)C1=CC=C[N+]([C@@H]2O[C@H](COP(=O)([O-])OP(=O)([O-])OC[C@H]3O[C@@H](N4C=NC5=C4N=CN=C5N)[C@H](OP(=O)([O-])[O-])[C@@H]3O)[C@@H](O)[C@H]2O)=C1
- H2O (WATER; mnx:WATER), H2O, charge 0, SMILES [H]O[H]
- H(+) (MNXM1; mnx:PROTON), H, charge 1, SMILES [H+]
- O2 (MNXM735438; chebi:15379), O2, charge 0, SMILES O=O
- NADPH (MNXM738702; chebi:57783), C21H26N7O17P3, charge -4, SMILES NC(=O)C1=CN([C@@H]2O[C@H](COP(=O)([O-])OP(=O)([O-])OC[C@H]3O[C@@H](N4C=NC5=C4N=CN=C5N)[C@H](OP(=O)([O-])[O-])[C@@H]3O)[C@@H](O)[C@H]2O)C=CC1
- 1,3,5-trihydroxyxanthone (MNXM7964; chebi:514), C13H8O5, charge 0, SMILES O=C1C2=CC=CC(O)=C2OC2=C1C(O)=CC(O)=C2

The same reaction in each source database:
- ModelSEED rxn24302 (RXN-7486.c): NADPH + O2 + H+ + 1,3,5-Trihydroxyxanthone = H2O + NADP + Demethylbellidifolin
